Protein: SPG11 (SPG11 vesicle trafficking associated, spatacsin)
Species: Homo sapiens
Database: PhosphoSitePlus regulatory sites
Protein type: Membrane protein, integral; Membrane protein, multi-pass
UniProt: Q96JI7

Modified sites with a known effect (1):
- S1955 phosphorylation: IPLRRVHsTSSLDSQ | function: receptor internalization, induced; molecular association, regulation | protein binding: 14-3-3 beta (induced); 14-3-3 theta (induced); 14-3-3 zeta (induced); 14-3-3 epsilon (induced); 14-3-3 gamma (induced); 14-3-3 eta (induced) | PMID 36096339
